Pathway figure: Sensory functions of motile cilia and implication for bronchiectasis
Paper: Sensory functions of motile cilia and implication for bronchiectasis. Raksha Jain, et al. Front Biosci (Schol Ed). ;4:1088-1098. PMC3841983, F3

Caption: Cilia sensors act to provide continuous feedback to regulate cilia beat function, cilia orientation following cilia biogenesis during post-injury repair and potentially, ion and mucin components of airway surface liquid (ASL) (left). In response to environmental factors (center), there is enhanced activation of specialized sensors to trigger host response pathways. Impaired or mutated sensory protein or pathway results in features of disease (right).
